Peptidyl-diphthamide biosynthesis in Thermoplasma acidophilum (strain ATCC 25905 / DSM 1728 / JCM 9062 / NBRC 15155 / AMRC-C165)

Class: Protein modification

Member: Diphthine synthase, gene dphB (Ta0883), UniProt Q9HJT0, EC 2.1.1.98
  2-[(3S)-amino-3-carboxypropyl]-L-histidyl-[translation elongation factor 2] + 3 S-adenosyl-L-methionine = diphthine-[translation elongation factor 2] + 3 S-adenosyl-L-homocysteine + 3 H(+) [RHEA:36415]
  Function: S-adenosyl-L-methionine-dependent methyltransferase that catalyzes the trimethylation of the amino group of the modified target histidine residue in translation elongation factor 2 (EF-2), to form an intermediate called diphthine. The three successive methylation reactions represent the second step of diphthamide biosynthesis.
  Evidence for the pathway: by sequence model
